1-deoxy-D-xylulose 5-phosphate biosynthesis in Rhodopseudomonas palustris (strain TIE-1)

Class: Metabolic intermediate biosynthesis

Sub-pathway: 1-deoxy-D-xylulose 5-phosphate from D-glyceraldehyde 3-phosphate and pyruvate
Step 1 of 1: 1-deoxy-D-xylulose-5-phosphate synthase, gene dxs (Rpal_1022), UniProt B3QFY7, EC 2.2.1.7
  D-glyceraldehyde 3-phosphate + pyruvate + H(+) = 1-deoxy-D-xylulose 5-phosphate + CO2 [RHEA:12605]
  Cofactors: Mg(2+), thiamine diphosphate
  Function: Catalyzes the acyloin condensation reaction between C atoms 2 and 3 of pyruvate and glyceraldehyde 3-phosphate to yield 1-deoxy-D-xylulose-5-phosphate (DXP).
  Evidence for the pathway: by sequence model
